Automatic matches of the figure's words to Homo sapiens gene names (unchecked): TLR4, TRAF6, RELA

Caption: Potential mechanism of danshen on heart failure is mediated by MyD88‐dependent TLR4‐TRAF6‐NF‐κB inflammation pathway’
Paper: Danshen (Salvia miltiorrhiza) restricts MD2/TLR4‐MyD88 complex formation and signalling in acute myocardial infarction‐induced heart failure. Xiaoping Wang, et al. J Cell Mol Med. 2020 Sep;24(18):10677-10692. PMC7521313, F7
Pathway figure: Mechanism of danshen on heart failure is mediated by MyD88‐dependent TLR4‐TRAF6‐NF‐KB inflammation pathway’
